Pgap6 mouse PMID:27881714
Organism: Mus musculus
Type: Gene Ontology causal activity model
Gene products: Cripto, Pgap6

Steps, upstream to downstream:
1. A2-type glycerophospholipase activity, enabled by Pgap6 [direct assay: PMID 27881714]
   input: Cripto [PMID 27881714]
   occurs in: cell surface [PMID 27881714]
2. activity of Pgap6 [mutant phenotype: PMID 27881714]
   is causally upstream of or within step 3 (nodal signaling pathway) [mutant phenotype: PMID 27881714]
3. nodal signaling pathway
   occurs in: embryo [PMID 27881714]
4. activity of Pgap6 [direct assay, mutant phenotype: PMID 27881714]
   is causally upstream of or within step 5 (regulation of catalytic activity) [direct assay, mutant phenotype: PMID 27881714]
5. regulation of catalytic activity
   input: Cripto [PMID 27881714]
6. activity of Pgap6 [mutant phenotype: PMID 27881714]
   is causally upstream of or within in utero embryonic development [mutant phenotype: PMID 27881714]
7. activity of Pgap6 [mutant phenotype: PMID 27881714]
   is causally upstream of or within anterior/posterior axis specification, embryo [mutant phenotype: PMID 27881714]